MNXR175927: RXN-11129.c

Reaction: ferribactin + O2 = Pyoverdine I + H2O
Not balanced or not checked.
Compounds:
- ferribactin (MNXM727040; metacycM:CPD-12098), C56H91N18O21, charge 1, SMILES CC(O)[C@@H]1NC(=O)[C@H](CCCN(O)C=O)NC(=O)[C@@H](NC(=O)[C@H](CCCN(O)C=O)NC(=O)[C@H](CO)NC(=O)[C@H](CCCNC(N)=[NH2+])NC(=O)[C@H](CO)NC(=O)[C@@H]2CCN=C(C(CC3=CC=C(O)C=C3)NC(=O)CC[C@H]([NH3+])C(=O)[O-])N2)CCCCNC(=O)[C@H](C(C)O)NC1=O
- O2 (MNXM735438; chebi:15379), O2, charge 0, SMILES O=O
- Pyoverdine I (MNXM740312; chebi:80048), C55H83N17O22, charge 0, SMILES C[C@@H](O)[C@@H]1NC(=O)[C@H](CCCN(O)C=O)NC(=O)[C@@H](NC(=O)[C@H](CCCN(O)C=O)NC(=O)[C@@H](CO)NC(=O)[C@H](CCCNC(=N)N)NC(=O)[C@@H](CO)NC(=O)[C@@H]2CCN=C3C(NC(=O)CCC(=O)O)=CC4=C(C=C(O)C(O)=C4)N32)CCCCNC(=O)[C@H]([C@@H](C)O)NC1=O
- H2O (WATER; mnx:WATER), H2O, charge 0, SMILES [H]O[H]

The same reaction in each source database:
- ModelSEED rxn21420 (RXN-11129.c): O2 + ferribactin = H2O + H+ + Pyoverdine I
